Organism: Homo sapiens
Type: enzyme
Location: Single-pass membrane protein; Mitochondrion inner membrane; Matrix side
General function: Involved in NADH dehydrogenase (ubiquinone) activity
Specific function: Accessory subunit of the mitochondrial membrane respiratory chain NADH dehydrogenase (Complex I), that is believed not to be involved in catalysis. Complex I functions in the transfer of electrons from NADH to the respiratory chain. The immediate electron acceptor for the enzyme is believed to be ubiquinone

Associated metabolites:
NADH; Sulfide; Fe2+; NAD; FAD; QH2; Ubiquinone-1; Ubiquinone-2

Gene Ontology:
Component: mitochondrion; organelle; membrane-bounded organelle; intracellular membrane-bounded organelle
Function: nadh dehydrogenase activity; catalytic activity; oxidoreductase activity; oxidoreductase activity, acting on nadh or nadph; nadh dehydrogenase (ubiquinone) activity; nadh dehydrogenase (quinone) activity

References:
PMID 15489334, PMID 9878551, PMID 12611891

Protein: NADH dehydrogenase [ubiquinone] 1 beta subcomplex subunit 4 (gene NDUFB4, UniProt O95168, HMDBP00149, locus 3q13.33); also called CI-B15, Complex I-B15, NADH-ubiquinone oxidoreductase B15 subunit